RLP7 (SGD:S000004947)
Organism: Saccharomyces cerevisiae S288C
Type: Gene Ontology causal activity model

Annotated activities:
- RLP7 has mRNA binding [PMID 23222640]
- RLP7 acts in ribosomal large subunit biogenesis [PMID 11087857]
- RLP7 acts in maturation of LSU-rRNA from tricistronic rRNA transcript (SSU-rRNA, 5.8S rRNA, LSU-rRNA) [PMID 11087857]
- RLP7 acts in exonucleolytic trimming to generate mature 5'-end of 5.8S rRNA from tricistronic rRNA transcript (SSU-rRNA, 5.8S rRNA, LSU-rRNA) [PMID 11087857]
- RLP7 has rRNA primary transcript binding [PMID 24129494]
Other statements:
- RLP7 (located in nucleolus) [PMID 11087857]
- RLP7 (part of preribosome, large subunit precursor) [PMID 17443350]